A glycan

## Properties
Mass: 1356.2
Composition: (GlcNAc)1 (Man)7

This glycan is (GlcNAc)1 (Man)7.
KEGG glycan G00464

## Cross-references
CCSD
:
1574
2819
3835
4341
4342
4818
4898
5710
8666
8702
9203
9788
9999
12475
15626
16528
18034
21988
24133
28999
29125
32832
37409
37933
38465
39407
47124
47125
GlyTouCan:
G58887UO
JCGGDB:
JCGG-STR008089

## References
Spellman MW et al. Carbohydrate structures of human tissue plasminogen activator expressed in Chinese hamster ovary cells. J Biol Chem 264:14100-11 (1989) PMID:2503511
